A compound

## Properties
- Formula: C3H9As
- Exact mass: 119.9920
- Mol weight: 120.03

## Reactions
- 3 S-Adenosyl-L-methionine + Arsenic triglutathione + 3 Thioredoxin <=> 3 S-Adenosyl-L-homocysteine + this compound + 3 Glutathione + 3 Thioredoxin disulfide (R12919, EC 2.1.1.137)

The compound described above: Trimethylarsane
KEGG compound C22417
Also called: Trimethylarsine

## Cross-references
- CAS: 593-88-4
- PubChem: 497619776
